peptide transport enabled by slc15a1a Drer and slc15a1b Dre
GO-CAM causal activity model. Organism: Danio rerio.

Activities:
1. activity of slc15a1a [PMID 31890051]
   is causally upstream of or within peptide transport [PMID 31890051]

2. activity of slc15a1b [PMID 31890051]
   is causally upstream of peptide transport [PMID 31890051]

Gene products: slc15a1a, slc15a1b